Causal activity model. Organism: Homo sapiens.

1. activity of GUSB [direct assay: PMID 7354065]
   is causally upstream of or within hyaluronan catabolic process [direct assay: PMID 7354065]

2. beta-glucuronidase activity, enabled by GUSB [direct assay: PMID 7354065]

Gene products: GUSB

Model: GUSB (HGNC:4696)